Data on one enzyme class from the literature (BRENDA) (part 1 of 2)
Reaction: acetyl-CoA + D-glucosamine 6-phosphate = CoA + N-acetyl-D-glucosamine 6-phosphate

Reaction and mechanism:
- acetyl-CoA + D-glucosamine 6-phosphate = CoA + N-acetyl-D-glucosamine 6-phosphate (ping pong bi bi mechanism); Rattus norvegicus [Corfield 1984]

Natural substrates and products:
- acetyl-CoA + D-glucosamine 6-phosphate -> CoA + N-acetyl-D-glucosamine 6-phosphate; Mimivirus, Bacillus subtilis, Bacillus subtilis BSGN4 [Piacente 2014, Liu 2014]
- acetyl-CoA + D-glucosamine 6-phosphate -> CoA + N-acetyl-D-glucosamine 6-phosphate (catalyzes a step in the biosynthesis of uridine 5'-diphosphate-N-acetyl D-glucosamine); Blastocladiella emersonii [Giddings 1974]
- acetyl-CoA + D-glucosamine 6-phosphate -> CoA + N-acetyl-D-glucosamine 6-phosphate (enzyme is involved in de novo UDP-N-acetylglucosamine biosynthesis. Aberrant root morphology of the gna1 mutant includes shortening of roots, disruption of microtubules, and shrinkage of cells in the root elongation zone and causes a temperature-sensitive defect in root elongation); Oryza sativa [Jiang 2005]
- acetyl-CoA + D-glucosamine 6-phosphate -> CoA + N-acetyl-D-glucosamine 6-phosphate (key enzyme in cyst wall polysaccharide biosynthesis, induced at the transcriptional level); Giardia intestinalis [Lopez 2003]

Substrates and products:
- enzyme is not able to acetylate spermine or spermidine; Cryptosporidium parvum, Cryptosporidium parvum Iowa II [Cova 2018]
- ratio of butanoyl-to-acetyltransferase activity for wild-type: 0.6. No substrates: isovaleryl-CoA and decanoyl-CoA; Homo sapiens [Brockhausen 2016]
- acetyl-CoA + D-glucosamine 6-phosphate -> CoA + N-acetyl-D-glucosamine 6-phosphate; Neurospora crassa, Ovis aries, Homo sapiens, Oryctolagus cuniculus, Canis lupus familiaris, Penicillium sp., Streptococcus sp., Neurospora crassa 5297a, Blastocladiella emersonii, Rattus norvegicus, Sus scrofa, Mus musculus, Aedes aegypti, Giardia intestinalis, Oryza sativa, Saccharomyces cerevisiae, Aspergillus fumigatus, Mycolicibacterium smegmatis, Mycobacterium tuberculosis, Arabidopsis thaliana, Caenorhabditis elegans, Plasmodium falciparum, Cryptosporidium parvum, Toxoplasma gondii, Toxoplasma gondii ATCC 50853, Cryptosporidium parvum Iowa II [Pattabiraman 1962, Davison 1957, Davison 1966, Giddings 1974, Corfield 1984, Porowski 1990, Vessal 1998, Boehmelt 2000, Kato 2005, Lopez 2003, Jiang 2005, Deng 2006, Li 2007, Hurtado-Guerrero 2008, Hurtado-Guerrero 2007, Wang 2008, Zhang 2008, Riegler 2012, Brockhausen 2016, Ma 2019b, Cova 2018]
- acetyl-CoA + D-glucosamine 6-phosphate -> CoA + N-acetyl-D-glucosamine 6-phosphate (highly specific for D-glucosamine-6-phosphate); Vigna radiata var. radiata [Vessal 1973]
- butanoyl-CoA + D-glucosamine 6-phosphate -> CoA + N-butanoyl-D-glucosamine 6-phosphate; Homo sapiens [Brockhausen 2016]
- isobutanoyl-CoA + D-glucosamine 6-phosphate -> CoA + N-isobutanoyl-D-glucosamine 6-phosphate; Homo sapiens [Brockhausen 2016]
- propionyl-CoA + D-glucosamine 6-phosphate -> CoA + N-propionyl-D-glucosamine 6-phosphate; Homo sapiens [Brockhausen 2016]
- propionyl-CoA + D-glucosamine 6-phosphate -> CoA + N-propionyl-D-glucosamine 6-phosphate (15% of activity with acetyl-CoA); Ovis aries [Pattabiraman 1962]

Cofactors:
- no cofactor required; Neurospora crassa [Pattabiraman 1962, Davison 1957, Davison 1966]

Metals and ions:
- not stimulated by K+, Na+, NH4+ and acetate; Sus scrofa [Porowski 1990]
- Mg2+; Homo sapiens, Mycobacterium tuberculosis [Wang 2008, Zhang 2008]
- Mg2+ (required for maximal activity); Vigna radiata var. radiata [Vessal 1973]
- Mg2+ (slight but consistent enhancing effect); Ovis aries [Pattabiraman 1962]
- Mn2+ (slight but consistent enhancing effect); Ovis aries [Pattabiraman 1962]

Activators (+):
- EDTA (activates); Ovis aries [Pattabiraman 1962]
- free sulfhydryl groups (activate); Ovis aries [Pattabiraman 1962]

Inhibitors (-):
- not inhibited by EDTA; Blastocladiella emersonii [Giddings 1974]
- not inhibited by EDTA; not inhibited by iodoacetate; Neurospora crassa [Davison 1957]
- not inhibitory: 1,22-bis(3-methyl-1H-imidazolium-1-yl)docosane dimesylate, N-butanoylglucosaminex02beta-S-2-naphthyl; Homo sapiens [Brockhausen 2016]
- not inhibitory: spermine nor spermidine; Toxoplasma gondii [Cova 2018]
- 2-acetamido-2,6-dideoxy-6-sulfo-D-glucose (analog of glucosamine-6-phosphate, inhibits acetylation of glucosamine-6-phosphate competitively and by acting as a surrogate substrate. Inhibition of glucosamine production or suitably activated glucosamine in bacteria leads to disruption of the peptidoglycan structure, which results in softening, bulging, deformation, fragility and lysis of the cells. 50% inhibition of bacterial growth at 2.88 mg/ml); Bacillus subtilis [Sacoman 2011]
- 2-acetamido-2,6-dideoxy-6-sulfo-D-glucose (analog of glucosamine-6-phosphate, inhibits acetylation of glucosamine-6-phosphate competitively and by acting as a surrogate substrate. Inhibition of glucosamine production or suitably activated glucosamine in bacteria leads to disruption of the peptidoglycan structure, which results in softening, bulging, deformation, fragility and lysis of the cells. 50% inhibition of bacterial growth at 4 mg/ml); Escherichia coli [Sacoman 2011]
- 2-amino-2,3-dideoxy-3-fluoro-alpha-D-glucopyranosyl phosphate (inhibition of acetyltransferase activity. Compound cannot substitute the natural substrate GlcN-1-P. Uncompetitive inhibition, compound interacts with the enzymesubstrate complex.); Mycobacterium tuberculosis [Li 2011]
- acetyl-CoA (complex inhibition pattern); Rattus norvegicus [Corfield 1984]
- acetyl-CoA (high concentrations); Ovis aries [Pattabiraman 1962]
- CoA; Rattus norvegicus [Corfield 1984]
- D-glucosamine-6-phosphate (feedback inhibition); Sus scrofa [Porowski 1990]
- EDTA; Neurospora crassa [Pattabiraman 1962]
- EDTA (20 mM, 50% inhibition); Vigna radiata var. radiata [Vessal 1973]
- glucose-6-phosphate (weak competitive inhibitor); Aspergillus fumigatus [Hurtado-Guerrero 2007]
- Mn2+; Vigna radiata var. radiata [Vessal 1973]
- Ni2+; Ovis aries [Pattabiraman 1962]
- p-chloromercuribenzoate; Neurospora crassa [Pattabiraman 1962, Davison 1966]
- p-chloromercuribenzoate (0.001 mM, 50% inhibition, 0.01 mM, complete inhibition, reversed by cysteine); Ovis aries [Pattabiraman 1962]
- p-chloromercuribenzoate (1 mM, complete inhibition); Neurospora crassa [Davison 1957]
- p-hydroxymercuribenzoate (0.05 mM, 91% inhibition, 0.1 mM, complete inhibition 1 mM L-cysteine restores activity); Vigna radiata var. radiata [Vessal 1973]
- p-hydroxymercuribenzoate (2.5 mM, 81% inhibition of isoenzyme 1, 92% inhibition of isoenzyme 2 and 92.5% inhibition of isoenzyme 3, inhibition by 1.25 mM is reversible upon addition of 2.5 mM dithiothreitol); Homo sapiens [Vessal 1998]
- Zn2+; Vigna radiata var. radiata [Vessal 1973]

Ki:
- 0.05-0.15 mM for acetyl-CoA; Rattus norvegicus [Corfield 1984]
- 18.7 mM for 2-amino-2,3-dideoxy-3-fluoro-alpha-D-glucopyranosyl phosphate (pH 7.5, 37°C); Mycobacterium tuberculosis [Li 2011]
- 2.6 mM for glucose-6-phosphate; Aspergillus fumigatus [Hurtado-Guerrero 2007]

IC50:
- 12.84 mM for 2-amino-2,3-dideoxy-3-fluoro-alpha-D-glucopyranosyl phosphate (pH 7.5, 37°C); Mycobacterium tuberculosis [Li 2011]

KM:
- 0.012 mM for acetyl-CoA; Rattus norvegicus [Corfield 1984]
- 0.026 mM for acetyl-CoA (wild-type); Homo sapiens [Hurtado-Guerrero 2008]
- 0.03 mM for D-glucosamine 6-phosphate (mutant E185Y); Aspergillus fumigatus [Hurtado-Guerrero 2008]
- 0.033 mM for acetyl-CoA (pH 7.5, 30°C); Arabidopsis thaliana [Riegler 2012]
- 0.038 mM for coenzyme A; Blastocladiella emersonii [Giddings 1974]
- 0.04 mM for acetyl-CoA (mutant E185Y); Aspergillus fumigatus [Hurtado-Guerrero 2008]
- 0.04 mM for acetyl-CoA (wild-type); Aspergillus fumigatus [Hurtado-Guerrero 2008]
- 0.04 mM for D-glucosamine 6-phosphate (recombinant enzyme); Mus musculus [Boehmelt 2000]
- 0.056 mM for D-glucosamine 6-phosphate (mutant G183E); Aspergillus fumigatus [Hurtado-Guerrero 2008]
- 0.056 mM for D-glucosamine 6-phosphate (mutant Y189R); Aspergillus fumigatus [Hurtado-Guerrero 2008]
- 0.06 mM for D-glucosamine 6-phosphate; Rattus norvegicus [Corfield 1984]
- 0.071 mM for D-glucosamine 6-phosphate (wild-type); Aspergillus fumigatus [Hurtado-Guerrero 2008]
- 0.071 mM for glucosamine 6-phosphate; Aspergillus fumigatus [Hurtado-Guerrero 2007]
- 0.086 mM for acetyl-CoA (mutant Y189R); Aspergillus fumigatus [Hurtado-Guerrero 2008]
- 0.097 mM for D-glucosamine 6-phosphate (wild-type); Homo sapiens [Hurtado-Guerrero 2008]
- 0.1 mM for acetyl-CoA (mutant G183E); Aspergillus fumigatus [Hurtado-Guerrero 2008]
- 0.12 mM for acetyl-CoA (recombinant enzyme); Mus musculus [Boehmelt 2000]
- 0.122 mM for D-glucosamine 6-phosphate (mutant Q155W/C158G, pH 7.5, 30°C); Caenorhabditis elegans [Ma 2019b]
- 0.13 mM for propionyl-CoA (pH 7.6, 37°C); Homo sapiens [Brockhausen 2016]
- 0.139 mM for D-glucosamine 6-phosphate (wild-type, pH 7.5, 30°C); Caenorhabditis elegans [Ma 2019b]
- 0.145 mM for D-glucosamine 6-phosphate (pH 7.5, 30°C); Oryza sativa [Jiang 2005]
- 0.157 mM for acetyl-CoA (isoenzyme 1); Homo sapiens [Vessal 1998]
- 0.175 mM for D-glucosamine 6-phosphate (mutant E156D); Homo sapiens [Wang 2008]
- 0.18 mM for acetyl-CoA; Oryza sativa [Jiang 2005]
- 0.187 mM for acetyl-CoA (isoenzyme 2); Homo sapiens [Vessal 1998]
- 0.2 mM for acetyl-CoA (mutant V125R); Aspergillus fumigatus [Hurtado-Guerrero 2008]
- 0.2 mM for D-glucosamine 6-phosphate (wild-type); Homo sapiens [Wang 2008]
- 0.231 mM for D-glucosamine 6-phosphate (pH 7.5, 30°C); Arabidopsis thaliana [Riegler 2012]
- 0.24 mM for D-glucosamine 6-phosphate; Blastocladiella emersonii [Giddings 1974]
- 0.241 mM for acetyl-CoA (pH not specified in the publication, temperature not specified in the publication); Cryptosporidium parvum [Cova 2018]
- 0.25 mM for acetyl-CoA; Ovis aries [Pattabiraman 1962]
- 0.28 mM for acetyl-CoA (isoenzyme 3); Homo sapiens [Vessal 1998]
- 0.3 mM for D-glucosamine 6-phosphate; Aedes aegypti [Kato 2005]
- 0.45 mM for D-glucosamine 6-phosphate; Ovis aries [Pattabiraman 1962]
- 0.5 mM for acetyl-CoA; Neurospora crassa, Aedes aegypti [Davison 1966, Kato 2005]
- 0.6 mM for D-glucosamine 6-phosphate (mutant V125R); Aspergillus fumigatus [Hurtado-Guerrero 2008]
- 0.7 mM for D-glucosamine 6-phosphate; Neurospora crassa [Davison 1966]
- 0.7 mM for D-glucosamine 6-phosphate (acetyl-CoA); Vigna radiata var. radiata [Vessal 1973]
- 0.719 mM for D-glucosamine 6-phosphate (pH not specified in the publication, temperature not specified in the publication); Cryptosporidium parvum [Cova 2018]
- 0.78 mM for acetyl-CoA; Neurospora crassa [Davison 1957]
- 0.78 mM for D-glucosamine 6-phosphate; Neurospora crassa [Davison 1957]
- 1.2 mM for D-glucosamine 6-phosphate (mutant E156A); Homo sapiens [Wang 2008]
- 1.51 mM for D-glucosamine 6-phosphate; Vigna radiata var. radiata [Vessal 1973]
- 3 mM for D-glucosamine 6-phosphate (isoenzymes 2 and 3); Homo sapiens [Vessal 1998]
- 7.1 mM for D-glucosamine 6-phosphate (isoenzyme 1); Homo sapiens [Vessal 1998]

kcat:
- 0.076 s-1 for glucosamine 6-phosphate (mutant Y174F); Aspergillus fumigatus [Hurtado-Guerrero 2007]
- 0.12 s-1 for D-glucosamine 6-phosphate (mutant V125R); Aspergillus fumigatus [Hurtado-Guerrero 2008]
- 0.34 s-1 for D-glucosamine 6-phosphate (mutant G183E); Aspergillus fumigatus [Hurtado-Guerrero 2008]
- 1.34 s-1 for D-glucosamine 6-phosphate (mutant E185Y); Aspergillus fumigatus [Hurtado-Guerrero 2008]
- 1.7 s-1 for D-glucosamine 6-phosphate (mutant Y189R); Aspergillus fumigatus [Hurtado-Guerrero 2008]
- 136 s-1 for D-glucosamine 6-phosphate (wild-type, pH 7.5, 30°C); Caenorhabditis elegans [Ma 2019b]
- 151 s-1 for D-glucosamine 6-phosphate (mutant Q155W/C158G, pH 7.5, 30°C); Caenorhabditis elegans [Ma 2019b]
- 19.3 s-1 for D-glucosamine 6-phosphate (mutant E156D); Homo sapiens [Wang 2008]
- 22.1 s-1 for D-glucosamine 6-phosphate (wild-type); Homo sapiens [Wang 2008]
- 38 s-1 for D-glucosamine 6-phosphate (wild-type); Aspergillus fumigatus [Hurtado-Guerrero 2008]
- 38 s-1 for glucosamine 6-phosphate (wild-type); Aspergillus fumigatus [Hurtado-Guerrero 2007]
- 9 s-1 for D-glucosamine 6-phosphate (wild-type); Homo sapiens [Hurtado-Guerrero 2008]
- 9.7 s-1 for D-glucosamine 6-phosphate (mutant E156A); Homo sapiens [Wang 2008]

kcat/KM:
- 0.52 mM-1 s-1 for D-glucosamine 6-phosphate (pH 7.5, 30°C); Arabidopsis thaliana [Riegler 2012]
- 0.55 mM-1 s-1 for acetyl-CoA (pH 7.5, 30°C); Arabidopsis thaliana [Riegler 2012]
- 1230 mM-1 s-1 for D-glucosamine 6-phosphate (mutant Q155W/C158G, pH 7.5, 30°C); Caenorhabditis elegans [Ma 2019b]
- 980 mM-1 s-1 for D-glucosamine 6-phosphate (wild-type, pH 7.5, 30°C); Caenorhabditis elegans [Ma 2019b]

Specific activity:
- assay method; Neurospora crassa [Davison 1966]
- 0.00447 µmol/min/mg (isoenzymes 1 and 2); Homo sapiens [Vessal 1998]
- 0.0054 µmol/min/mg; Ovis aries [Pattabiraman 1962]
- 0.0379 µmol/min/mg (isoenzyme 3); Homo sapiens [Vessal 1998]
- 107 µmol/min/mg; Aspergillus fumigatus [Hurtado-Guerrero 2008]
- 11.7 µmol/min/mg; Neurospora crassa [Davison 1966]
- 12.21 µmol/min/mg; Neurospora crassa [Davison 1957]
- 2.41 µmol/min/mg; Blastocladiella emersonii [Giddings 1974]
- 25 µmol/min/mg; Homo sapiens [Hurtado-Guerrero 2008]

Function:
- malfunction (the mutant called lignescens, a temperature-sensitive mutant that exhibits ectopic lignin deposition and growth defects under high-temperature conditions, is due to single base transition G68S in glucosamine-6-phosphate N-acetyltransferase. When exposed to the restrictive temperature, the mutant strain contains a significantly smaller amount of UDP-GlcNAc than the wild type. The growth defects and ectopic lignification of the mutant are suppressed by the addition of UDP-GlcNAc. N-glycans are reduced and luminal binding protein 3, a typical UPR gene, is expressed in the mutant strain at the restrictive temperature. Treatment with UPR-inducing reagents phenocopies the mutant); Arabidopsis thaliana [Nozaki 2012]
- physiological function (a bloodstream-form of Trypanosoma brucei GNA1 conditional null mutant is unable to sustain growth in vitro under nonpermissive conditions. Poly-N-acetyllactosamine structures are greatly reduced in the mutant under nonpermissive conditions and the glycosylation profile of the principal parasite surface coat component, the variant surface glycoprotein, is modified); Trypanosoma brucei [Marino 2011]
- physiological function (biosynthetic pathway for synthesis of UDP-N-acetylglucosamine displays multiple regulation points such as regulation by the NagB enzyme, glmS RNA specific degradation through the possible participation of a glmS riboswitch mechanism, regulation of the glucosamine-1-phosphate acetyltransferase/N-acetylglucosamine-1-phosphate uridyltransferase activity probably by end product inhibition and transcription of glucosamine-1-phosphate acetyltransferase/N-acetylglucosamine-1-phosphate uridyltransferase); Lacticaseibacillus casei [Rodriguez-Diaz 2012a]
- physiological function (the GNA1 gene plays an essential role for the survival of the parasite, least during Plasmodium falciparum asexual blood stages); Plasmodium falciparum [Cova 2018]
- physiological function lack of GNA1 influences cell adhesion and restoration of its function rescues the biological defect; Homo sapiens [Zhao 2017]

Expression:
- enzyme is constitutively transcribed; Lacticaseibacillus casei [Rodriguez-Diaz 2012b]
- treatment with abraxane results in downregulation of expression (down-regulated); Homo sapiens [Zhao 2017]

Localisation:
- cytosol; Rattus norvegicus [Corfield 1984]
- glycosome; Trypanosoma brucei [Marino 2011]
- membrane (attached to cytoplasmic membrane leaflet of Golgi and other intracellular membranes); Mus musculus [Boehmelt 2000]
- membrane (endomembrane system); Arabidopsis thaliana [Riegler 2012]

Source tissue:
- AeGna mRNA is constitutively expressed in all developmental stages; Aedes aegypti [Kato 2005]
- ubiquitously expressed in all organs examined; Arabidopsis thaliana [Riegler 2012]
- A-549 cell; Homo sapiens [Zhao 2017]
- brain; Ovis aries [Pattabiraman 1962]
- kidney; Oryctolagus cuniculus, Canis lupus familiaris [Davison 1957]
- liver; Homo sapiens, Oryctolagus cuniculus, Canis lupus familiaris, Penicillium sp., Rattus norvegicus, Sus scrofa [Davison 1957, Corfield 1984, Porowski 1990, Wang 2006]
- midgut (blood-feeding causes no obvious effect on levels of AeGna transcript); Aedes aegypti [Kato 2005]
- muscle; Oryctolagus cuniculus [Davison 1957]
- root (mainly expressed in roots, paricularly in the elongation zone of wild-type plants, OsGNA1 transcripts are scarcely detected in roots of mutant NB208); Oryza sativa [Jiang 2005]
- seed; Vigna radiata var. radiata [Vessal 1973]
- zoospore; Blastocladiella emersonii [Giddings 1974]

Variants:
- generation of a GlmU knockout strain discloses that GlmU is required for growth of Mycobacterium smegmatis as the bacteria does not grow in the absence of active GlmU enzyme; Mycolicibacterium smegmatis [Zhang 2008]
- in a temperature shift experiment (from 30°C to 42°C) the amount of functional GlmU enzyme is gradually reduced the Mycobacterium smegmatis cells become non-viable and their morphology change from a normal rod shape to stubby-rounded morphology and in some cases they lyse; Mycolicibacterium smegmatis [Zhang 2008]
- mutation of the four nonconserved residues (V125, G183, E185 and Y189) lining the sugar-binding pocket suggests that they contribute to the kinetic differences between GNA1 from Aspergillus fumigatus and GNA1 from Homo sapiens; Aspergillus fumigatus [Hurtado-Guerrero 2008]
- biotechnology (engineering of a metabolic pathway for high level production of N-acetylglucosamine in Escherichia coli by overexpressing Escherichia coli glucosamine synthase (GlmS) and Saccharomyces cerevisiae glucosamine-6-phosphate acetyltransferase (GNA1)); Saccharomyces cerevisiae [Deng 2006]
- C157A (mutant shows activities of both acetyl- and butyryltransfer, in the range of the wild type enzyme activity); Homo sapiens [Brockhausen 2016]
- E156A (Km: 1.2 mM (substrate: glucosamine 6-phosphate), kcat = 9.7/sec (substrate: glucosamine 6-phosphate)); Homo sapiens [Wang 2008]
- E156D (Km: 0.175 mM (substrate: glucosamine 6-phosphate), kcat = 19.3/sec (substrate: glucosamine 6-phosphate)); Homo sapiens [Wang 2008]
- E185Y (Km (mM): 0.03 (D-glucosamine 6-phosphate), 0.04 (acetyl-CoA), kcat (1/sec): 1.34 (D-glucosamine 6-phosphate)); Aspergillus fumigatus [Hurtado-Guerrero 2008]
- G183E (Km (mM): 0.056 (D-glucosamine 6-phosphate), 0.1 (acetyl-CoA), kcat (1/sec): 0.34 (D-glucosamine 6-phosphate)); Aspergillus fumigatus [Hurtado-Guerrero 2008]
- G68S (the mutant called lignescens, a temperature-sensitive mutant that exhibits ectopic lignin deposition and growth defects under high-temperature conditions, is due to single base transition G68S in glucosamine-6-phosphate N-acetyltransferase. When exposed to the restrictive temperature, the mutant strain contains a significantly smaller amount of UDP-GlcNAc than the wild type. The growth defects and ectopic lignification of the mutant are suppressed by the addition of UDP-GlcNAc. N-glycans are reduced and luminal binding protein 3, a typical UPR gene, is expressed in the mutant strain at the restrictive temperature. Treatment with UPR-inducing reagents phenocopies the mutant); Arabidopsis thaliana [Nozaki 2012]
- L138A (mutant shows activities of both acetyl- and butyryltransfer, in the range of the wild type enzyme activity. Ratio of butanoyl-to-acetyltransferase activity is increased to 1); Homo sapiens [Brockhausen 2016]
- L155A (mutant shows activities of both acetyl- and butyryltransfer, in the range of the wild type enzyme activity); Homo sapiens [Brockhausen 2016]
- L155A/N161A (mutant shows activities of both acetyl- and butyryltransfer, in the range of the wild type enzyme activity); Homo sapiens [Brockhausen 2016]
- L155G (mutant shows activities of both acetyl- and butyryltransfer, in the range of the wild type enzyme activity. Ratio of butanoyl-to-acetyltransferase activity is increased to 0.9); Homo sapiens [Brockhausen 2016]
- L155G/N161A (mutant shows activities of both acetyl- and butyryltransfer, in the range of the wild type enzyme activity. Ratio of butanoyl-to-acetyltransferase activity is increased to 0.85); Homo sapiens [Brockhausen 2016]
- L158A (mutant shows activities of both acetyl- and butyryltransfer, in the range of the wild type enzyme activity); Homo sapiens [Brockhausen 2016]
- L158A/N161A (mutant shows activities of both acetyl- and butyryltransfer, in the range of the wild type enzyme activity); Homo sapiens [Brockhausen 2016]
- L158G (mutant shows activities of both acetyl- and butyryltransfer, in the range of the wild type enzyme activity); Homo sapiens [Brockhausen 2016]
- L158G/N161A (mutant shows activities of both acetyl- and butyryltransfer, in the range of the wild type enzyme activity); Homo sapiens [Brockhausen 2016]
- N161A (mutant shows activities of both acetyl- and butyryltransfer, in the range of the wild type enzyme activity); Homo sapiens [Brockhausen 2016]
- P159A (mutant shows activities of both acetyl- and butyryltransfer, in the range of the wild type enzyme activity); Homo sapiens [Brockhausen 2016]
- Q155V/C158G (activity increases by 11.5% at pH 6.5-7.5, with the catalytic efficiency increasing by 27.5% to 1.25 per s and microM); Caenorhabditis elegans [Ma 2019b]
- V125R (Km (mM): 0.6 (D-glucosamine 6-phosphate), 0.2 (acetyl-CoA), kcat (1/sec): 0.12 (D-glucosamine 6-phosphate)); Aspergillus fumigatus [Hurtado-Guerrero 2008]
- Y165A (mutant shows activities of both acetyl- and butyryltransfer, in the range of the wild type enzyme activity. Ratio of butanoyl-to-acetyltransferase activity is increased to 0.9); Homo sapiens [Brockhausen 2016]
- Y165T (mutant shows activities of both acetyl- and butyryltransfer, in the range of the wild type enzyme activity. Ratio of butanoyl-to-acetyltransferase activity is increased to 0.9); Homo sapiens [Brockhausen 2016]
- Y174F (crystal structure of the mutant Y174F acetyl-CoA/glucose-6-P complex is indistinguishable from the wild-type complex, mutant displays some remaining activity, kcat: 0.076/sec (glucosamine 6-phosphate)); Aspergillus fumigatus [Hurtado-Guerrero 2007]
- Y189R (Km (mM): 0.056 (D-glucosamine 6-phosphate), 0.086 (acetyl-CoA), kcat (1/sec): 1.7 (D-glucosamine 6-phosphate)); Aspergillus fumigatus [Hurtado-Guerrero 2008]

Enzyme: EC 2.3.1.4: glucosamine-phosphate N-acetyltransferase.
Class: Transferases > Acyltransferases > Transferring groups other than aminoacyl groups
Synonyms: acetyltransferase, glucosamine phosphate, AfGNA1, aminodeoxyglucosephosphate acetyltransferase, AtGNA1, CaGNA1, CDS L316, D-glucosamine-6-P N-acetyltransferase, GlcNAc-6-phosphate N-acetyltransferase, GlmU, glucosamine 6-phosphate acetylase, glucosamine 6-phosphate N-acetyltransferase, glucosamine phosphate acetyltransferase, glucosamine-6-phosphate acetylase, glucosamine-6-phosphate acetyltransferase, glucosamine-6-phosphate N-acetyltransferase, glucosamine-6-phosphate N-acetyltransferase 1, GNA, GNA1, HsGNA1, N-acetylglucosamine-6-phosphate synthase, OsGNA1, phosphoglucosamine acetylase, phosphoglucosamine N-acetylase, phosphoglucosamine transacetylase, ScGNA1
KEGG pathways: Amino sugar and nucleotide sugar metabolism
MetaCyc pathways: UDP-N-acetyl-D-galactosamine biosynthesis II; UDP-N-acetyl-D-glucosamine biosynthesis II
Protein:
- Neurospora crassa, Ovis aries, Canis lupus familiaris, Homo sapiens, Oryctolagus cuniculus, Penicillium sp., Neurospora crassa 5297a, Blastocladiella emersonii, Rattus norvegicus, Sus scrofa, Aedes aegypti, Arabidopsis thaliana, Candida albicans, Saccharomyces cerevisiae, Giardia intestinalis, Aspergillus fumigatus, Mycobacterium tuberculosis, Mycolicibacterium smegmatis, Bacillus subtilis, Escherichia coli, Mimivirus, Bacillus subtilis BSGN4 [Pattabiraman 1962, Davison 1957, Davison 1966, Giddings 1974, Corfield 1984, Porowski 1990, Kato 2005, Deng 2005, Lopez 2003, Wang 2006, Deng 2006, Li 2007, Hurtado-Guerrero 2008, Hurtado-Guerrero 2007, Zhang 2008, Sacoman 2011, Nozaki 2012, Piacente 2014, Liu 2014]
- 3 isoenzymes; Homo sapiens [Vessal 1998]
- bi-functional glucosamine-1-phosphate acetyltransferase/N-acetylglucosamine-1-phosphate uridyltransferase; Lacticaseibacillus casei [Rodriguez-Diaz 2012a, Rodriguez-Diaz 2012b]
- bifunctional glucosamine-1-phosphate acetyltransferase/N-acetylglucosamine-1-phosphate uridyltransferase; Mycobacterium tuberculosis [Li 2011]
- hemolytic, group A; Streptococcus sp. [Davison 1957]
- mung bean; Vigna radiata var. radiata [Vessal 1973]
- mutant NB208 exhibiting a temperature-sensitive defect in root elongation, NB208 is a GNA1 null mutant; Oryza sativa [Jiang 2005]
- gna-1 (Q17427); Caenorhabditis elegans [Ma 2019a, Ma 2019b]
- GNA1 (E3Q1H1); Trypanosoma brucei [Marino 2011]
- GNA1 (Q9LFU9); Arabidopsis thaliana [Riegler 2012]
- GNPNAT1 (Q96EK6); Homo sapiens [Hurtado-Guerrero 2008, Wang 2008, Brockhausen 2016, Zhao 2017]
- Gnpnat1 (Q9JK38); Mus musculus [Boehmelt 2000]
- PF3D7_0629000 (C6KTC5); Plasmodium falciparum [Cova 2018]
- S7UFV0; Toxoplasma gondii, Toxoplasma gondii ATCC 50853 [Cova 2018]
- SSAT (Q5CPU3); Cryptosporidium parvum, Cryptosporidium parvum Iowa II [Cova 2018]

References:
[Pattabiraman 1962] Pattabiraman, T.N.; Bachhawat, B.K. Purification of glucosamine-6-phosphate N-acetylase from sheep brain (1962), Biochim. Biophys. Acta, 59, 681-689.
[Davison 1957] Davison, E.A.; Blumenthal, H.J.; Roseman, S. Glucosamine metabolism. II. Studies on glucosamine 6-phosphate N-acetylase (1957), J. Biol. Chem., 226, 125-133.
[Davison 1966] Davison, E.A. Glucoseamine 6-phosphate N-acetylase (1966), Methods Enzymol., 9, 704-707.
[Giddings 1974] Giddings, T.H.; Cantino, E.C. Partial purification and properties of D-glucosamine 6-phosphate N-acetyltransferase from zoospores of Blastocladiella emersonii (1974), J. Bacteriol., 120, 976-979.
[Corfield 1984] Corfield, A.P.; Mortimer, D.J.; Winterburn, P.J. Purification and properties of acetyl-CoA: glucosamine-6-phosphate N-acetytransferase from rat liver (1984), Biochem. Soc. Trans., 12, 565.
[Vessal 1973] Vessal, M.; Hassid, W.Z. Partial purification and properties of D-glucosamine 6-phosphate N-acetyltransferase from Phaseolus aureus (1973), Plant Physiol., 51, 1055-1060.
[Porowski 1990] Porowski, T.S.; Porowska, H.; Galasinski, W. Isolation, purification, and characterization of glucosamine-6-phosphate-N-acetylase from pig liver (1990), Biochem. Med. Metab. Biol., 44, 1-12.
[Vessal 1998] Vessal, M.; Jaberi-Pour, M. Partial purification and kinetic properties of three different D-glucosamine 6-P:N-acetyltransferase forms from human placenta (1998), Comp. Biochem. Physiol. B, 121B, 379-384.
[Boehmelt 2000] Boehmelt, G.; Fialka, I.; Brothers, G.; McGinley, M.D.; Patterson, S.D.; Mo, R.; Hui, C.C.; Chung, S.; Huber, L.A.; Mak, T.W.; Iscove, N.N. Cloning and characterization of the murine glucosamine-6-phosphate acetyltransferase EMeg32. Differential expression and intracellular membrane association (2000), J. Biol. Chem., 275, 12821-12832.
[Kato 2005] Kato, N.; Mueller, C.R.; Wessely, V.; Lan, Q.; Christensen, B.M. Mosquito glucosamine-6-phosphate N-acetyltransferase: cDNA, gene structure and enzyme kinetics (2005), Insect Biochem. Mol. Biol., 35, 637-646.
[Deng 2005] Deng, M.D.; Severson, D.K.; Grund, A.D.; et al Metabolic engineering of Escherichia coli for industrial production of glucosamine and N-acetylglucosamine (2005), Metab. Eng., 7, 201-214.
[Lopez 2003] Lopez, A.B.; Sener, K.; Jarroll, E.L.; van Keulen, H. Transcription regulation is demonstrated for five key enzymes in Giardia intestinalis cyst wall polysaccharide biosynthesis (2003), Mol. Biochem. Parasitol., 128, 51-57.
[Jiang 2005] Jiang, H.; Wang, S.; Dang, L.; Wang, S.; Chen, H.; Wu, Y.; Jiang, X.; Wu, P. A novel short-root gene encodes a glucosamine-6-phosphate acetyltransferase required for maintaining normal root cell shape in rice (2005), Plant Physiol., 138, 232-242.
[Wang 2006] Wang, J.; Zhou, Y.F.; Li, L.F.; Liang, Y.H.; Su, X.D. Purification, crystallization and preliminary X-ray analysis of the glucosamine-6-phosphate N-acetyltransferase from human liver (2006), Acta Crystallogr. Sect. F, 62, 1097-1099.
[Deng 2006] Deng, M.; Wassink, S.L.; Grund, A.D. Engineering a new pathway for N-acetylglucosamine production: Coupling a catabolic enzyme, glucosamine-6-phosphate deaminase, with a biosynthetic enzyme, glucosamine-6-phosphate N-acetyltransferase (2006), Enzyme Microb. Technol., 39, 828-834.
[Li 2007] Li, Y.; Lopez, P.; Durand, P.; Ouazzani, J.; Badet, B.; Badet-Denisot, M.A. An enzyme-coupled assay for amidotransferase activity of glucosamine-6-phosphate synthase (2007), Anal. Biochem., 370, 142-146.
[Hurtado-Guerrero 2008] Hurtado-Guerrero, R.; Raimi, O.G.; Min, J.; Zeng, H.; Vallius, L.; Shepherd, S.; Ibrahim, A.F.; Wu, H.; Plotnikov, A.N.; van Aalten, D.M. Structural and kinetic differences between human and Aspergillus fumigatus D-glucosamine-6-phosphate N-acetyltransferase (2008), Biochem. J., 415, 217-223.
[Hurtado-Guerrero 2007] Hurtado-Guerrero, R.; Raimi, O.; Shepherd, S.; van Aalten, D.M. Glucose-6-phosphate as a probe for the glucosamine-6-phosphate N-acetyltransferase Michaelis complex (2007), FEBS Lett., 581, 5597-5600.
[Wang 2008] Wang, J.; Liu, X.; Liang, Y.H.; Li, L.F.; Su, X.D. Acceptor substrate binding revealed by crystal structure of human glucosamine-6-phosphate N-acetyltransferase 1 (2008), FEBS Lett., 582, 2973-2978.
[Zhang 2008] Zhang, W.; Jones, V.C.; Scherman, M.S.; Mahapatra, S.; Crick, D.; Bhamidi, S.; Xin, Y.; McNeil, M.R.; Ma, Y. Expression, essentiality, and a microtiter plate assay for mycobacterial GlmU, the bifunctional glucosamine-1-phosphate acetyltransferase and N-acetylglucosamine-1-phosphate uridyltransferase (2008), Int. J. Biochem. Cell Biol., 40, 2560-2571.
[Riegler 2012] Riegler, H.; Herter, T.; Grishkovskaya, I.; Lude, A.; Ryngajllo, M.; Bolger, M.E.; Essigmann, B.; Usadel, B. Crystal structure and functional characterization of a glucosamine-6-phosphate N-acetyltransferase from Arabidopsis thaliana (2012), Biochem. J., 443, 427-437.
[Rodriguez-Diaz 2012a] Rodriguez-Diaz, J.; Rubio-Del-Campo, A.; Yebra, M.J. Regulatory insights into the production of UDP-N-acetylglucosamine by Lactobacillus casei (2012), Bioengineered, 3, 339-342.
[Rodriguez-Diaz 2012b] Rodriguez-Diaz, J.; Rubio-del-Campo, A.; Yebra, M.J. Metabolic engineering of Lactobacillus casei for production of UDP-N-acetylglucosamine (2012), Biotechnol. Bioeng., 109, 1704-1712.
[Li 2011] Li, Y.; Zhou, Y.; Ma, Y.; Li, X. Design and synthesis of novel cell wall inhibitors of Mycobacterium tuberculosis GlmM and GlmU (2011), Carbohydr. Res., 346, 1714-1720.
[Sacoman 2011] Sacoman, J.; Hollingsworth, R. Synthesis and evaluation of an N-acetylglucosamine biosynthesis inhibitor (2011), Carbohydr. Res., 346, 2294-2299.
[Marino 2011] Marino, K.; Guether, M.L.; Wernimont, A.K.; Qiu, W.; Hui, R.; Ferguson, M.A. Characterization, localization, essentiality, and high-resolution crystal structure of glucosamine 6-phosphate N-acetyltransferase from Trypanosoma brucei (2011), Eukaryot. Cell, 10, 985-997.
[Nozaki 2012] Nozaki, M.; Sugiyama, M.; Duan, J.; Uematsu, H.; Genda, T.; Sato, Y. A missense mutation in the glucosamine-6-phosphate N-acetyltransferase-encoding gene causes temperature-dependent growth defects and ectopic lignin deposition in Arabidopsis (2012), Plant Cell, 24, 3366-3379.
[Piacente 2014] Piacente, F.; Bernardi, C.; Marin, M.; Blanc, G.; Abergel, C.; Tonetti, M.G. Characterization of a UDP-N-acetylglucosamine biosynthetic pathway encoded by the giant DNA virus Mimivirus (2014), Glycobiology, 24, 51-61.
[Liu 2014] Liu, Y.; Zhu, Y.; Ma, W.; Shin, H.D.; Li, J.; Liu, L.; Du, G.; Chen, J. Spatial modulation of key pathway enzymes by DNA-guided scaffold system and respiration chain engineering for improved N-acetylglucosamine production by Bacillus subtilis (2014), Metab. Eng., 24, 61-69.
[Brockhausen 2016] Brockhausen, I.; Nair, D.G.; Chen, M.; Yang, X.; Allingham, J.S.; Szarek, W.A.; Anastassiades, T. Human acetyl-CoA glucosamine-6-phosphate N-acetyltransferase 1 has a relaxed donor specificity and transfers acyl groups up to four carbons in length (2016), Biochem. Cell Biol., 94, 197-204 .
[Ma 2019a] Ma, W.; Liu, Y.; Wang, Y.; Lv, X.; Li, J.; Du, G.; Liu, L. Combinatorial fine-tuning of GNA1 and GlmS expression by 5-terminus fusion engineering leads to overproduction of N-acetylglucosamine in Bacillus subtilis (2019), Biotechnol. J., 14, e1800264 .
[Zhao 2017] Zhao, M.; Li, H.; Ma, Y.; Gong, H.; Yang, S.; Fang, Q.; Hu, Z. Nanoparticle abraxane possesses impaired proliferation in A549 cells due to the underexpression of glucosamine 6-phosphate N-acetyltransferase 1 (GNPNAT1/GNA1) (2017), Int. J. Nanomedicine, 12, 1685-1697 .
[Ma 2019b] Ma, W.; Liu, Y.; Lv, X.; Li, J.; Du, G.; Liu, L. Combinatorial pathway enzyme engineering and host engineering overcomes pyruvate overflow and enhances overproduction of N-acetylglucosamine in Bacillus subtilis (2019), Microb. Cell Fact., 18, 001 .
[Cova 2018] Cova, M.; Lopez-Gutierrez, B.; Artigas-Jeronimo, S.; Gonzalez-Diaz, A.; Bandini, G.; Maere, S.; Carretero-Paulet, L.; Izquierdo, L. The Apicomplexa-specific glucosamine-6-phosphate N-acetyltransferase gene family encodes a key enzyme for glycoconjugate synthesis with potential as therapeutic target (2018), Sci. Rep., 8, 4005 .